A human disease entry

Genes:
- POLA1 (DNA polymerase alpha 1, catalytic subunit)

Networks:
- DNA replication (nt06509)

Name of this disease: X-linked reticulate pigmentary disorder with systemic manifestations
KEGG disease H02484
Category: Immune system disease

X-linked reticulate pigmentary disorder with systemic manifestations (XLPDR), previously known as X-linked cutaneous amyloidosis, is a rare syndrome characterized by recurrent infections and sterile multiorgan inflammation. The syndrome is caused by an intronic mutation in POLA1, the gene encoding the catalytic subunit of DNA polymerase alpha.

Classification:
- Human diseases in ICD-11 classification > 05 Endocrine, nutritional or metabolic diseases > Metabolic disorders > Other metabolic disorders > 5D00  Amyloidosis
- Pathway-based classification of diseases > Replication, repair and transcription > nt06509  DNA replication

Cross-references:
- ICD-11: 5D00.2
- MeSH: C564461
- OMIM: 301220

References:
- Gedeon AK et al. Localisation of the gene for X-linked reticulate pigmentary disorder with systemic manifestations (PDR), previously known as X-linked cutaneous amyloidosis. Am J Med Genet 52:75-8 (1994) PMID:7977467
- Starokadomskyy P et al. DNA polymerase-alpha regulates the activation of type I interferons through cytosolic RNA:DNA synthesis. Nat Immunol 17:495-504 (2016) doi:10.1038/ni.3409
- Starokadomskyy P et al. NK cell defects in X-linked pigmentary reticulate disorder. JCI Insight 4:125688 (2019) doi:10.1172/jci.insight.125688
